GTP degradation (PW001888)

Organism: Escherichia coli K-12 MG1655
Source: ECMDB

Reactions of these enzymes among the pathway's metabolites:
1. 7,8-Dihydroneopterin <=> 7,8-Dihydroneopterin (PMID 21988831); enzyme: Dihydroneopterin aldolase (folB)
2. Guanosine triphosphate + Water => Formic acid + Hydrogen Ion + 7,8-dihydroneopterin 3'-triphosphate; enzyme: GTP cyclohydrolase 1 (folE)
3. Guanosine triphosphate => Cyclic pyranopterin monophosphate + Pyrophosphate; enzyme: Molybdenum cofactor biosynthesis protein A (moaA)

Proteins:
2-amino-4-hydroxy-6-hydroxymethyldihydropteridine pyrophosphokinase (folK, b0142, P26281); Dihydroneopterin aldolase (folB, b3058, P0AC16); Dihydroneopterin triphosphate pyrophosphatase (nudB, b1865, P0AFC0); GTP cyclohydrolase 1 (folE, b2153, P0A6T5); Molybdenum cofactor biosynthesis protein A (moaA, b0781, P30745); Molybdopterin adenylyltransferase (mog, b0009, P0AF03); Molybdopterin molybdenumtransferase (moeA, b0827, P12281); Molybdopterin synthase catalytic subunit (moaE, b0785, P30749); Molybdopterin synthase sulfur carrier subunit (moaD, b0784, P30748); Uncharacterized protein ygfJ (ygfJ, b2877, Q46810)

Metabolites:
6-Hydroxymethyl dihydropterin; 6-Hydroxymethyl-dihydropterin pyrophosphate; 7,8-Dihydroneopterin; 7,8-dihydroneopterin 3'-triphosphate; Adenosine monophosphate; Adenosine triphosphate; Cyclic pyranopterin monophosphate; Cytidine triphosphate; Dihydroneopterin monophosphate; Formic acid; Glycolaldehyde; Guanosine triphosphate; Hydrogen ion; Magnesium; Molybdate; Molybdopterin; Phosphate; Pyrophosphate; Water; molybdenum cofactor